GSK3
Coturnix japonica, iPTMnet

Note: the organism is that of the substrates

Substrates (phosphorylation sites) (1):
- MAFA (MAF bZIP transcription factor A): S49 (UniProt); S61 (UniProt); T53 (UniProt); T57 (UniProt); PMID 18042454, 15963504
